T cell receptor signaling pathway
Signed signalling graph, receptors to effectors. Organism: Homo sapiens.
Genes (94): AKT1, AKT2, AKT3, BCL10, CARD11, CBL, CBLB, CBLC, CD247, CD28, CD3E, CD4, CD40LG, CD8A, CD8B, CDC42, CHUK, CTLA4, DLG1, FOS, FYN, GRAP2, GRB2, GSK3B, HRAS, ICOS, IKBKB, IKBKG, ITK, JUN, KRAS, LAT, LCK, LCP2, MALT1, MAP2K1, MAP2K2, MAP2K7, MAP3K14, MAP3K7, MAP3K8, MAPK1, MAPK11, MAPK12, MAPK13, MAPK14, MAPK3, MAPK9, NCK1, NCK2, NFATC1, NFATC2, NFATC3, NFKB1, NFKBIA, NFKBIB, NFKBIE, NRAS, PAK1, PAK2, PAK3, PAK4, PAK5, PAK6, PDCD1, PDPK1, PIK3CA, PIK3CB, PIK3CD, PIK3CG, PIK3R1, PIK3R2, PIK3R3, PIK3R5, PLCG1, PPP3CA, PPP3CB, PPP3CC, PPP3R1, PPP3R2, PRKCQ, PTPN6, PTPRC, RAF1, RASGRP1, RELA, RHOA, SOS1, SOS2, TEC, VAV1, VAV2, VAV3, ZAP70

- CBLC (any of CBLC, CBL, CBLB) inhibits (-) ZAP70 CD247; ZAP70 DLG1; FYN; CD4 LCK
- CD28 activates (+) GRB2; PIK3R5
- ICOS activates (+) PIK3R5; CD40LG
- PIK3R5 (any of PIK3R5, PIK3CA, PIK3CB, PIK3CD, PIK3CG, PIK3R1, PIK3R2, PIK3R3) activates (+) AKT3; PDPK1
- PDPK1 activates (+) AKT3
- AKT3 (any of AKT3, AKT1, AKT2) activates (+) MAP3K8
- AKT3 (any of AKT3, AKT1, AKT2) inhibits (-) GSK3B
- GSK3B inhibits (-) NFATC1
- MAP3K8 activates (+) MAP3K14
- MAP3K14 activates (+) IKBKB IKBKG CHUK
- PTPRC activates (+) FYN; CD4 LCK
- CD4 LCK (any of CD4, CD8A, CD8B, LCK) activates (+) ZAP70 CD247; ZAP70 DLG1
- FYN activates (+) ZAP70 CD247; CD3E
- PTPN6 CTLA4 inhibits (-) ZAP70 CD247; ZAP70 DLG1
- PTPN6 PDCD1 inhibits (-) ZAP70 CD247; ZAP70 DLG1
- ZAP70 DLG1 activates (+) ITK LCP2; PLCG1 LAT; GRB2 LAT; LAT GRAP2; GRAP2 LCP2; NCK1 LCP2; MAPK14
- ZAP70 CD247 activates (+) ITK LCP2; PLCG1 LAT; GRB2 LAT; LAT GRAP2; GRAP2 LCP2; NCK1 LCP2; MAPK14
- MAPK14 (any of MAPK14, MAPK11, MAPK13, MAPK12) activates (+) NFATC1
- NCK1 LCP2 (any of NCK1, NCK2, LCP2) activates (+) PAK4
- PAK4 (any of PAK4, PAK1, PAK2, PAK3, PAK6, PAK5) activates (+) Apoptosis
- GRB2 LAT activates (+) SOS1
- SOS1 (any of SOS1, SOS2) activates (+) RASGRP1
- ITK LCP2 (any of ITK, TEC, LCP2) activates (+) PLCG1 LAT; VAV3
- VAV3 (any of VAV3, VAV1, VAV2) activates (+) RHOA
- RHOA (any of RHOA, CDC42) activates (+) Host-virus interaction / Cell division
- PLCG1 LAT activates (+) PRKCQ; RASGRP1; 1D-myo-inositol 1,4,5-trisphosphate
- 1D-myo-inositol 1,4,5-trisphosphate activates (+) calcium atom
- calcium atom activates (+) PPP3CA
- PPP3CA (any of PPP3CA, PPP3CB, PPP3CC, PPP3R1, PPP3R2) activates (+) NFATC1
- NFATC1 (any of NFATC1, NFATC2, NFATC3) activates (+) Transcription regulation
- RASGRP1 activates (+) HRAS
- HRAS (any of HRAS, KRAS, NRAS) activates (+) FOS; RAF1
- RAF1 activates (+) MAP2K1
- MAP2K1 (any of MAP2K1, MAP2K2) activates (+) MAPK1
- MAPK1 (any of MAPK1, MAPK3) activates (+) FOS
- PRKCQ activates (+) MALT1 BCL10 CARD11; BCL10 MAP3K7
- MALT1 BCL10 CARD11 activates (+) IKBKB IKBKG CHUK
- MAP2K7 activates (+) BCL10 MAP3K7; MAPK9
- MAPK9 activates (+) FOS
- FOS (any of FOS, JUN) activates (+) Transcription regulation
- BCL10 MAP3K7 activates (+) IKBKB; IKBKB IKBKG CHUK
- IKBKB IKBKG CHUK activates (+) IKBKB
- IKBKB activates (+) NFKBIA
- NFKBIA (any of NFKBIA, NFKBIB, NFKBIE) activates (+) NFKB1
- NFKB1 (any of NFKB1, RELA) activates (+) Apoptosis / Transcription regulation